MNXR195570: 3-sn-phosphatidate phosphohydrolase

Reaction: sphing-4-enine 1-phosphate (MNXM1104091) + H2O (WATER) = sphing-4-enine (MNXM1364421) + phosphate (MNXM9)
Mass and charge balanced.
Compounds:
- sphing-4-enine 1-phosphate (MNXM1104091; chebi:60119), C18H37NO5P, charge -1, SMILES CCCCCCCCCCCCC/C=C/[C@@H](O)[C@@H]([NH3+])COP(=O)([O-])[O-]
- H2O (WATER; mnx:WATER), H2O, charge 0, SMILES [H]O[H]
- sphing-4-enine (MNXM1364421; chebi:57756), C18H38NO2, charge 1, SMILES CCCCCCCCCCCCC/C=C/[C@@H](O)[C@@H]([NH3+])CO
- phosphate (MNXM9; chebi:43474), HO4P, charge -2, SMILES [H]OP(=O)([O-])[O-]
EC numbers: 3.1.3.-; 3.1.3.4 (phosphatidate phosphatase)

The same reaction in each source database:
- KEGG R06521 (3-sn-phosphatidate phosphohydrolase): Sphingosine 1-phosphate + H2O <=> Sphingosine + Orthophosphate
- MetaCyc RXN3DJ-25: sphingosine 1-phosphate + H2O => sphingosine + phosphate
- Rhea 27518: sphing-4-enine 1-phosphate + H2O = sphing-4-enine + phosphate
- ModelSEED rxn04377 (3-sn-phosphatidate phosphohydrolase; R06521): H2O + Sphingosine 1-phosphate = Phosphate + Sphingoid
- VMH HMR_0775: Water + sphingosine 1-phosphate(1-) => hydrogenphosphate + sphingosine(1+)
- VMH HMR_0783: Water + sphingosine 1-phosphate(1-) => hydrogenphosphate + sphingosine(1+)
- VMH SBPP3er: Water + sphingosine 1-phosphate(1-) => hydrogenphosphate + sphingosine(1+)
